Enzyme: gamma-glutamylamine cyclotransferase
EC 4.3.2.8
Class: Lyases > Carbon-nitrogen lyases > Amidine-lyases
Systematic name: epsilon-(gamma-L-glutamyl)-L-lysine gamma-glutamyl cyclotransferase (5-oxo-L-proline producing)
Also called: GGACT

[Reaction]
* epsilon-(gamma-L-glutamyl)-L-lysine = L-lysine + 5-oxo-L-proline

[Reactions in KEGG]
* epsilon-(gamma-L-Glutamyl)-L-lysine <=> L-Lysine + 5-Oxoproline (R11862)

[Substrates]
* epsilon-(gamma-L-glutamyl)-L-lysine

[Products]
* L-lysine; 5-oxo-L-proline

[Comment]
* The enzyme, found in vertebrates, has no activity toward alpha-(gamma-L-glutamyl)-L-amino acids (cf. EC 4.3.2.9, gamma-glutamylcyclotransferase). The enzyme acts as a cyclotransferase, cleaving the amide bond via transamidation using the alpha-amine of the gamma-L-glutamyl residue, releasing it as the cyclic 5-oxo-L-proline.

[Orthologs]
* gamma-glutamylamine cyclotransferase (GGACT, K19761): human GGACT; Arabidopsis AT3G02910, AT5G46720

[History]
* EC 4.3.2.8 created 2017

[References]
* Fink ML et al. gamma-Glutamylamine cyclotransferase: specificity toward epsilon-(L-gamma-glutamyl)-L-lysine and related compounds. Proc Natl Acad Sci U S A 77:4564-8 (1980) PMID:6107907
* Oakley AJ et al. Identification and characterization of gamma-glutamylamine cyclotransferase, an enzyme responsible for gamma-glutamyl-epsilon-lysine catabolism. J Biol Chem 285:9642-8 (2010) PMID:20110353
